Template3MB2 Predicted Metabolism Pathway (PW176314)

Organism: Homo sapiens
Category: Metabolic

Description
Metabolites of Template3MB2 are predicted with biotransformer.

Proteins
Cytochrome P450 2D6 (CYP2D6, P10635); Cytochrome P450 3A4 (CYP3A4, P08684); Cytochrome P450 1A2 (CYP1A2, P05177)

Compounds and other labels in the diagram
Liver; Sildenafil

References
PMID 35536252